Pathway figure: Molecular Mechanisms of HIF-1A Modulation Induced by Oxygen Tension and BMP2 in Glioblastoma Derived Cells
Paper: Molecular Mechanisms of HIF-1α Modulation Induced by Oxygen Tension and BMP2 in Glioblastoma Derived Cells. Francesca Pistollato, et al. PLoS One. 2009;4(7):e6206. PMC2702690, F9
Candidate Homo sapiens genes, from OCR of the figure and alias matching: BMP2, MTOR, STAT3, NES

Caption: (A) Under hypoxia, brain tumor cells undergo HIF-1α stabilization, due to PHD2 degradation probably mediated by FKBP38. Consequentially, HIF-1α dependent transcriptional control occurs, with inhibition of Akt/mTOR signaling probably through REDD1 and TSC1/2. Moreover, HIF-1α inhibits SMAD1/5/8 activation . Under hypoxia tumor cells remain in an undifferentiated cell state . (B) Raise of extracellular/intracellular oxygen tension and/or exogenous BMP2, or silencing of HIF-1α, besides activating BMP signaling , promote activation of Akt/mTOR pathway. Consequentially mTOR induces activation of its downstream targets, such as Stat3 (pro-survival, glial differentiation) and p70S6K (pro-translational responses). Under these conditions, HIF-1α, which is also controlled by mTOR at the transcriptional and translational level, is down-regulated especially in the long term . We showed that HIF-1α degradation is also related to BMP2 dependent increase of SDH activity, this leading to intracellular succinate level decrease and consequential PHD2 activation, in accordance with previous report . We hypothesize that BMP signaling, either independent or dependent on SMAD1/5/8 activation, may also down-regulate FKBP38, thus impeding PHD2 proteasomal degradation and consequentially stabilizing PHD2 protein. Moreover, BMP2 dependent FKBP38 downregulation correlates also to activation of mTOR signaling, as FKBP38 is known to be a mTORC1 inhibitor .
